Disease: SBMA
Species: Homo sapiens
Database: PhosphoSitePlus disease-associated sites

Proteins with increased modification (1):
- AR (androgen receptor): S96-p increased; PMID 28003546
